MNXR119504: reaction in the MetaNetX namespace

Reaction: 2'-hydroxy-2-oxospirilloxanthin + 2 an oxidized ferredoxin [iron-sulfur] cluster + H2O = 2 a reduced ferredoxin [iron-sulfur] cluster + 2 H(+) + 2-oxospirilloxanthin + O2
Mass and charge balanced.
Compounds:
- 2'-hydroxy-2-oxospirilloxanthin (MNXM147737; chebi:91229), C42H58O4, charge 0, SMILES COC(C)(C)C(=O)/C=C/C(C)=C/C=C/C(C)=C/C=C/C(C)=C/C=C/C=C(C)/C=C/C=C(C)/C=C/C=C(C)/C=C/C(O)C(C)(C)OC
- an oxidized ferredoxin [iron-sulfur] cluster (MNXM178; metacycM:Oxidized-ferredoxins), Fe2S2*8, charge 2, SMILES [*][*][Fe+3]1([*][*])[S-2][Fe+3]([*][*])([*][*])[S-2]1
- H2O (WATER; mnx:WATER), H2O, charge 0, SMILES [H]O[H]
- a reduced ferredoxin [iron-sulfur] cluster (MNXM169; metacycM:Reduced-ferredoxins), Fe2S2*8, charge 1, SMILES [*][*][Fe+2]1([*][*])[S-2][Fe+3]([*][*])([*][*])[S-2]1
- H(+) (MNXM1; mnx:PROTON), H, charge 1, SMILES [H+]
- 2-oxospirilloxanthin (MNXM5487; chebi:64792), C42H58O3, charge 0, SMILES COC(C)(C)C/C=C/C(C)=C/C=C/C(C)=C/C=C/C(C)=C/C=C/C=C(C)/C=C/C=C(C)/C=C/C=C(C)/C=C/C(=O)C(C)(C)OC
- O2 (MNXM735438; chebi:15379), O2, charge 0, SMILES O=O

The same reaction in each source database:
- MetaCyc RXN-15629: 2-oxospirilloxanthin + 2 a reduced ferredoxin [iron-sulfur] cluster + dioxygen + 2 H+ => 2'-hydroxy-2-oxospirilloxanthin + 2 an oxidized ferredoxin [iron-sulfur] cluster + H2O
